cruciform cutting endonuclease 1
KEGG ortholog K17676
Symbol: CCE1
EC: 3.1.21.10

[Genes in model organisms]
  Saccharomyces cerevisiae (budding yeast): CCE1
  Schizosaccharomyces pombe (fission yeast): cce1
